EC 4.1.1.23: orotidine-5'-phosphate decarboxylase (BRENDA) (part 5 of 6)
Reaction: orotidine 5'-phosphate = UMP + CO2

Protein in Methanobacterium thermoautotrophicus: pyrF (O26232) [Iiams 2011, Vardi-Kilshtain 2013]
Substrates and products in Methanobacterium thermoautotrophicus: Orotidine 5'-phosphate -> UMP + CO2 [Iiams 2011]; computed kinetic isotope effects support a direct decarboxylation mechanism. Data suggest a role for Lys72 in stabilizing the transition state in the catalysis of orotidine 5'-phosphate and, to a somewhat lesser extent, in 5-fluoro-orotidine 5'-phosphate [Vardi-Kilshtain 2013]
KM in Methanobacterium thermoautotrophicus: 0.001 mM for orotidine 5'-phosphate (mutant I96S, pH 7.1, 25°C) [Iiams 2011]; 0.0016 mM for orotidine 5'-phosphate (wild-type, pH 7.1, 25°C) [Iiams 2011]; 0.0023 mM for orotidine 5'-phosphate (mutant I96T, pH 7.1, 25°C) [Iiams 2011]; 0.003 mM for orotidine 5'-phosphate (mutant L123S, pH 7.1, 25°C) [Iiams 2011]; 0.0035 mM for orotidine 5'-phosphate (mutant L123N, pH 7.1, 25°C) [Iiams 2011]; 0.0046 mM for orotidine 5'-phosphate (mutant V155D, pH 7.1, 25°C) [Iiams 2011]; 0.0047 mM for orotidine 5'-phosphate (mutant V155S, pH 7.1, 25°C) [Iiams 2011]; 0.006 mM for orotidine 5'-phosphate (mutant D70N, pH 7.1, 25°C) [Iiams 2011]
kcat in Methanobacterium thermoautotrophicus: 0.0005 s-1 for orotidine 5'-phosphate (mutant V155D, pH 7.1, 25°C) [Iiams 2011]; 0.01-1 s-1 for orotidine 5'-phosphate (mutant I96S, pH 7.1, 25°C) [Iiams 2011]; 0.01-1 s-1 for orotidine 5'-phosphate (mutant V155S, pH 7.1, 25°C) [Iiams 2011]; 0.024 s-1 for orotidine 5'-phosphate (mutant D70N, pH 7.1, 25°C) [Iiams 2011]; 0.36 s-1 for orotidine 5'-phosphate (mutant L123S, pH 7.1, 25°C) [Iiams 2011]; 0.64 s-1 for orotidine 5'-phosphate (mutant L123N, pH 7.1, 25°C) [Iiams 2011]; 0.69 s-1 for orotidine 5'-phosphate (mutant I96T, pH 7.1, 25°C) [Iiams 2011]; 4 s-1 for orotidine 5'-phosphate (wild-type, pH 7.1, 25°C) [Iiams 2011]
kcat/KM in Methanobacterium thermoautotrophicus: 0.46 mM-1 s-1 for orotidine 5'-phosphate (mutant V155D, pH 7.1, 25°C) [Iiams 2011]; 4 mM-1 s-1 for orotidine 5'-phosphate (mutant D70N, pH 7.1, 25°C) [Iiams 2011]; 10 mM-1 s-1 for orotidine 5'-phosphate (mutant I96S, pH 7.1, 25°C) [Iiams 2011]; 22 mM-1 s-1 for orotidine 5'-phosphate (mutant V155S, pH 7.1, 25°C) [Iiams 2011]; 120 mM-1 s-1 for orotidine 5'-phosphate (mutant L123S, pH 7.1, 25°C) [Iiams 2011]; 190 mM-1 s-1 for orotidine 5'-phosphate (mutant L123N, pH 7.1, 25°C) [Iiams 2011]; 300 mM-1 s-1 for orotidine 5'-phosphate (mutant I96T, pH 7.1, 25°C) [Iiams 2011]; 2000 mM-1 s-1 for orotidine 5'-phosphate (wild-type, pH 7.1, 25°C) [Iiams 2011]
Variants in Methanobacterium thermoautotrophicus: D70N (0.002% of wild-type activity) [Iiams 2011]; D70N/I96S (complete loss of activity) [Iiams 2011]; D70N/L123S (complete loss of activity) [Iiams 2011]; D70N/V155S (complete loss of activity) [Iiams 2011]; I96S (0.5% of wild-type activity) [Iiams 2011]; I96T (15% of wild-type activity) [Iiams 2011]; L123N (10% of wild-type activity) [Iiams 2011]; L123S (8% of wild-type activity) [Iiams 2011]; substitutions of hydrophobic residues in a pocket proximal to the carboxylate group of the substrate, i.e. Ile 96, Leu 123, and Val 155 with neutral hydrophilic residues decrease the value of kcat by as much as 400fold but have minimal effect on the value of kex for exchange of H6 of the 5-fluoro-UMP product analog with solvent deuterium [Iiams 2011]; V155D (less than 0.001% of wild-type activity) [Iiams 2011]; V155S (1% of wild-type activity) [Iiams 2011]
Crystal structure in Methanobacterium thermoautotrophicus: crystal structures of hydrophobic pocket mutants I96S, I96T, L123N, L123S, V155D, and V155S in the presence of 1-(5'-phospho-beta-D-ribofuranosyl)barbituric acid or azaUMP. The interactions of the transition state/vinyl carbanion intermediate with the active site are preserved in each mutant [Iiams 2011]
Names used in Methanobacterium thermoautotrophicus: OMPDC [Iiams 2011]

Protein in Sulfolobus acidocaldarius: studied in [Maiorano 1999]
Natural substrates and products in Sulfolobus acidocaldarius: Orotidine 5'-phosphate -> UMP + CO2 [Maiorano 1999]
Activators (+) in Sulfolobus acidocaldarius: 5,5'-dithiobis(2-nitrobenzoate) (0.1 mM, 2.2fold stimulation) [Maiorano 1999]; 5,5'-dithiobis(2-nitrobenzoic acid) (0.1 mM, at 70°C, 2.2fold activation) [Maiorano 1999]; 6-Azauracil (1 mM, 1.2fold activation) [Maiorano 1999]; N-ethylmaleimide (10 mM, at 70°C, 17.8fold activation) [Maiorano 1999]; N-ethylmaleimide (10 mM, 18fold stimulation) [Maiorano 1999]; Uracil (1 mM, 1.3fold stimulation) [Maiorano 1999]
Inhibitors (-) in Sulfolobus acidocaldarius: 5-fluorouracil (1 mM, 14% inhibition) [Maiorano 1999]; Dimethylsulfoxide (20% v/v, 8% inhibition) [Maiorano 1999]; EDTA (10 mM, 6% inhibition; 10 mM, at 70°C, weak inhibition) [Maiorano 1999]; Guanidine-HCl (2.0 M, complete inhibition) [Maiorano 1999]; Guanidinium chloride (1 M, at 70°C, 81.4% inhibition) [Maiorano 1999]; phosphate (low activity in phosphate buffers, inhibitory or destabilizing effect) [Maiorano 1999]; SDS (1%, at 70°C, complete inactivation; 1%, complete inhibition) [Maiorano 1999]; UMP (1 mM, 19% inhibition; 1 mM, at 70°C, 19% inhibition) [Maiorano 1999]
Specific activity in Sulfolobus acidocaldarius: 0.0124 µmol/min/mg (pH 8.0, 70°C) [Maiorano 1999]; 12.4 µmol/min/mg (pH 8.5, 70°C) [Maiorano 1999]
Subunits in Sulfolobus acidocaldarius: dimer (2 * 22000, SDS-PAGE) [Maiorano 1999]; homodimer (2 * 22000, SDS-PAGE) [Maiorano 1999]
Molecular weight in Sulfolobus acidocaldarius: 22000 Da (2 * 22000, SDS-PAGE) [Maiorano 1999]; 46000 Da (gel filtration) [Maiorano 1999]
pH optimum in Sulfolobus acidocaldarius: 8 (broad pH-optimum centered about pH 8) [Maiorano 1999]
pH range in Sulfolobus acidocaldarius: 6-8.5 [Maiorano 1999]; 8.5 (assay at) [Maiorano 1999]
Temperature optimum in Sulfolobus acidocaldarius: 70 °C (assay at) [Maiorano 1999]; 98 °C [Maiorano 1999]; 98 °C (above) [Maiorano 1999]
Thermal stability in Sulfolobus acidocaldarius: 70 °C (stable) [Maiorano 1999]; 85 °C (or above, extremely thermostable in presence of substrate or product, considerable thermal inactivation in their absence) [Maiorano 1999]; 85 °C (in the absence of substrate and product, however, a considerable thermal inactivation was observed at 85°C or above) [Maiorano 1999]; 90 °C (10 min, 90% loss of activity) [Maiorano 1999]; 90 °C (10 min, over 90% loss of activity, in absence of substrate and product) [Maiorano 1999]
Stability in Sulfolobus acidocaldarius: orotidine 5'-phosphate and UMP stabilize [Maiorano 1999]
Organic solvents in Sulfolobus acidocaldarius: guanidine-HCl (at 70°C, the enzyme is inactivated by guanidinium chloride at 1 M or higher concentrations) [Maiorano 1999]; SDS (at 70°C, the enzyme is inactivated by 1% SDS or higher concentrations) [Maiorano 1999]
Purification in Sulfolobus acidocaldarius: 1420fold [Maiorano 1999]
Names used in Sulfolobus acidocaldarius: Orotidine-5'-monophosphate decarboxylase [Maiorano 1999]

Protein in Bacillus subtilis: studied in [Miller 2002, Wise 2002, Meza-Avina 2008]; pyrF (P25971) [Appleby 2000]; pyrF (P25971) (theoretical study based on the structure of Bacillus subtilis enzyme) [Phillips 2005]
Reaction and mechanism in Bacillus subtilis: orotidine 5'-phosphate = UMP + CO2 (mechanism) [Miller 2002, Wise 2002]; orotidine 5'-phosphate = UMP + CO2 (reaction mechanism) [Appleby 2000]
Natural substrates and products in Bacillus subtilis: Orotidine 5'-phosphate -> UMP + CO2 [Miller 2002, Wise 2002, Meza-Avina 2008]; Orotidine 5'-phosphate -> UMP + CO2 (catalyzes the final step in the de novo biosynthesis of uridine monophosphate) [Appleby 2000]
Substrates and products in Bacillus subtilis: Orotidine 5'-phosphate -> UMP + CO2 (mechanism, enzyme structure) [Miller 2002]; Orotidine 5'-phosphate -> UMP + CO2 (mechansim, no formation of a vinyl anion intermediate, enzyme structure, the active sites are located at the dimer interface) [Wise 2002]; Orotidine 5'-phosphate -> UMP + CO2 (catalytic mechanism, bimolecular electrophilic substitution mechanism in which decarboxylation and carbon-carbon bond protonation by Lys-62 occur in a concerted action, enzyme/active site structure, one active site per monomer, located near the dimer interface) [Appleby 2000]; theoretical studies of the effect of thio substitution on orotidine monophosphate decarboxylase substrates [Phillips 2005]
Cofactors in Bacillus subtilis: no cofactor requirement [Appleby 2000]
Metals and ions in Bacillus subtilis: metal-independent reaction [Wise 2002]
Inhibitors (-) in Bacillus subtilis: 6-aminouridine 5'-monophosphate [Meza-Avina 2008]; 6-azauridine 5'-monophosphate [Meza-Avina 2008]; 6-cyanouridine 5'-monophosphate [Meza-Avina 2008]; 6-iodouridine 5'-monophosphate [Meza-Avina 2008]; 6-thiocarboxamidouridine 5'-monophosphate [Meza-Avina 2008]; barbituric acid ribonucleoside 5'-monophosphate [Meza-Avina 2008]; pyrazofurin 5'-monophosphate [Meza-Avina 2008]; xanthosine 5'-monophosphate [Meza-Avina 2008]
Subunits in Bacillus subtilis: dimer (each subunit consists of a (beta/alpha)8-barrel, arranged in an antiparallel manner) [Wise 2002]; homodimer (active form, subunit structure) [Appleby 2000]; dimer [Meza-Avina 2008]
Stability in Bacillus subtilis: unliganded enzyme without bound UMP or OMP forms heavy precipitates during purification [Appleby 2000]
Crystal structure in Bacillus subtilis: X-ray crystal structure with bound uridine 5-monophosphate [Appleby 2000]
Cloning in Bacillus subtilis: expression in Escherichia coli BL21(DE3) [Appleby 2000]
Purification in Bacillus subtilis: recombinant enzyme [Appleby 2000]
Names used in Bacillus subtilis: OMPDC [Wise 2002]; ODCase [Phillips 2005, Meza-Avina 2008]; Orotidine 5'-monophosphate decarboxylase [Meza-Avina 2008]

Protein in Mus musculus: bifunctional UMP synthase contains activities of EC 2.4.2.10 and EC 4.1.1.23 [Shoaf 1973, Langdon 1987, Floyd 1985, Jones 1992]; studied in [Reiter 1984, Smiley 1992]
Natural substrates and products in Mus musculus: Orotidine 5'-phosphate -> ? (required for the biosynthesis of uridylic acid) [Shoaf 1973]
Substrates and products in Mus musculus: Orotidine 5'-phosphate -> UMP + CO2 [Shoaf 1973, Langdon 1987, Floyd 1985, Smiley 1992, Jones 1992]; Orotidine 5'-phosphate -> UMP + CO2 (absolutely specific) [Reiter 1984]
Inhibitors (-) in Mus musculus: 6-azauridine 5'-phosphate [Shoaf 1973, Langdon 1987, Smiley 1992]; UMP (product inhibition) [Shoaf 1973]; UMP [Smiley 1992]
KM in Mus musculus: 0.008-0.009 mM for orotidine 5'-phosphate [Shoaf 1973]; 0.00026 mM for orotidine 5'-phosphate (orotidine-5'-phosphate decarboxylase domain of the bifunctional enzyme UMP synthase, 20°C) [Langdon 1987]; 0.000615 mM for orotidine 5'-phosphate (orotidine-5'-phosphate decarboxylase domain of the bifunctional enzyme UMP synthase, 37°C) [Langdon 1987]
Specific activity in Mus musculus: enzyme assay [Reiter 1984]
Localisation in Mus musculus: cytosol (exclusively located in) [Reiter 1984]
Source tissue in Mus musculus: Ehrlich ascites carcinoma cell [Shoaf 1973]
Variants in Mus musculus: K93C (K93C has no activity, affinities for the competitive inhibitor 6-azauridylate and UMP are significantly altered from the pattern with the wild type enzyme) [Smiley 1992]
Subunits in Mus musculus: the orotidine-5'-phosphate decarboxylase domain of the bifunctional enzyme UMP synthase forms a dimer in the presence of ligands [Langdon 1987]
Molecular weight in Mus musculus: 105000-115000 Da (bifunctional enzyme that contains activities of EC 2.4.2.10 and EC 4.1.1.23, sucrose density gradient centrifugation with 30% dimethyl sulfoxide and 5% glycerol) [Shoaf 1973]; the orotidine-5'-phosphate decarboxylase domain of the bifunctional enzyme UMP synthase has a MW of 27814, calculation from amino acid sequence [Langdon 1987]
pH optimum in Mus musculus: 6.8 [Shoaf 1973]
pH range in Mus musculus: 6-8 (about 50% of maximal acticity at pH 6.0 and 8.0) [Shoaf 1973]
Stability in Mus musculus: glycerol, 50% v/v is an effective stabilizer of the orotidine-5'-phosphate decarboxylase domain at 4°C, -20°C or -70°C [Floyd 1985]
Storage in Mus musculus: -70°C, dilute buffer plus 2 mM dithiothreitol, purified UMP synthase activity retains orotidine-5'-phosphate decarboxylase activity for several months [Floyd 1985]; 0°C or -70°C, 5 mM potassium phosphate, pH 7.0, 2 mM dithiothreitol, rapid loss of orotidine-5'-phosphate decarboxylase activity of the orotidine-5'-phosphate decarboxylase domain of UMP synthase [Floyd 1985]
Cloning in Mus musculus: expression of the orotidine-5'-phosphate decarboxylase domain of the bifunctional enzyme UMP synthase in Saccharomyces cerevisiae [Langdon 1987]
Purification in Mus musculus: preparation and isolation of the orotidine-5'-phosphate decarboxylase domain of UMP synthase [Floyd 1985]

Protein in Staphylococcus aureus: studied in [Kotra 2008, Meza-Avina 2010]
Natural substrates and products in Staphylococcus aureus: Orotidine 5'-phosphate -> UMP + CO2 [Kotra 2008]
Substrates and products in Staphylococcus aureus: 6-cyanouridine 5'-monophosphate -> 6-hydroxyuridine 5'-monophosphate + CN- (pseudohydrolysis process) [Kotra 2008]; Orotidine 5'-phosphate -> UMP + CO2 [Meza-Avina 2010]
Inhibitors (-) in Staphylococcus aureus: 6-aminouridine 5'-monophosphate [Kotra 2008]; 6-azidouridine 5'-monophosphate [Kotra 2008]; 6-cyanouridine 5'-monophosphate [Kotra 2008]; 6-iodouridine 5'-monophosphate [Kotra 2008]; 5-cyano-UMP (poor inhibition) [Meza-Avina 2010]; barbiturate ribonucleoside 5'-monophosphate (very potent inhibitor) [Meza-Avina 2010]; nifedipine (competitive inhibition) [Meza-Avina 2010]; nimodipine (competitive inhibition) [Meza-Avina 2010]; pyrazofurin (also known as pyrazomycin, potent inhibitor) [Meza-Avina 2010]; pyrazofurin-5'-monophosphate (slow tight binding inhibitor) [Meza-Avina 2010]
Ki in Staphylococcus aureus: 550 mM for 5-cyano-UMP (in 50 mM Tris (pH 7.5), 20 mM dithiothreitol, and 40 mM NaCl, at 22°C) [Meza-Avina 2010]
Crystal structure in Staphylococcus aureus: hanging drop vapor diffusion method, using 100 mM Tris-HCl, pH 8.4, 2.12 M ammonium sulfate (enzyme in complex with barbiturate ribonucleoside-5'-monophosphate and 1-(5-monophosphoryl-beta-D-ribofuranos-1-yl)-5-cyanouracil) or using 100 mM Tris-HCl, pH 8.4, 1.4 M ammonium sulfate (enzyme in complex with pyrazofurin-5'-monophosphate) [Meza-Avina 2010]
Names used in Staphylococcus aureus: ODCase [Kotra 2008, Meza-Avina 2010]; Orotidine-5'-monophosphate decarboxylase [Kotra 2008, Meza-Avina 2010]

Protein in Helicobacter pylori: studied in [Kotra 2008, Meza-Avina 2010]
Natural substrates and products in Helicobacter pylori: Orotidine 5'-phosphate -> UMP + CO2 [Kotra 2008]
Substrates and products in Helicobacter pylori: Orotidine 5'-phosphate -> UMP + CO2 [Meza-Avina 2010]
Inhibitors (-) in Helicobacter pylori: 6-iodouridine 5'-monophosphate [Kotra 2008]; 5-cyano-UMP (poor inhibition) [Meza-Avina 2010]; barbiturate ribonucleoside 5'-monophosphate (very potent inhibitor) [Meza-Avina 2010]; nifedipine (competitive inhibition) [Meza-Avina 2010]; nimodipine (competitive inhibition) [Meza-Avina 2010]; pyrazofurin (also known as pyrazomycin, potent inhibitor) [Meza-Avina 2010]; pyrazofurin-5'-monophosphate (slow tight binding inhibitor) [Meza-Avina 2010]
Ki in Helicobacter pylori: 0.00013 mM for pyrazofurin-5'-monophosphate (in 50 mM Tris (pH 7.5), 20 mM dithiothreitol, and 40 mM NaCl, at 22°C) [Meza-Avina 2010]; 290 mM for 5-cyano-UMP (in 50 mM Tris (pH 7.5), 20 mM dithiothreitol, and 40 mM NaCl, at 22°C) [Meza-Avina 2010]
Crystal structure in Helicobacter pylori: hanging drop vapor diffusion method, using 100 mM Tris-HCl, pH 8.4, 2.12 M ammonium sulfate (enzyme in complex with barbiturate ribonucleoside-5'-monophosphate and 1-(5-monophosphoryl-beta-D-ribofuranos-1-yl)-5-cyanouracil) or using 100 mM Tris-HCl, pH 8.4, 1.4 M ammonium sulfate (enzyme in complex with pyrazofurin-5'-monophosphate) [Meza-Avina 2010]
Names used in Helicobacter pylori: ODCase [Kotra 2008, Meza-Avina 2010]; Orotidine-5'-monophosphate decarboxylase [Kotra 2008, Meza-Avina 2010]

Protein in Methanococcus thermoautotrophicum / Plasmodium vivax: studied in [Meza-Avina 2008]
Natural substrates and products in Methanococcus thermoautotrophicum / Plasmodium vivax: Orotidine 5'-phosphate -> UMP + CO2 [Meza-Avina 2008]
Inhibitors (-) in Methanococcus thermoautotrophicum / Plasmodium vivax: 6-aminouridine 5'-monophosphate [Meza-Avina 2008]; 6-azauridine 5'-monophosphate [Meza-Avina 2008]; 6-cyanouridine 5'-monophosphate [Meza-Avina 2008]; 6-iodouridine 5'-monophosphate [Meza-Avina 2008]; 6-thiocarboxamidouridine 5'-monophosphate [Meza-Avina 2008]; barbituric acid ribonucleoside 5'-monophosphate [Meza-Avina 2008]; pyrazofurin 5'-monophosphate [Meza-Avina 2008]; xanthosine 5'-monophosphate [Meza-Avina 2008]
Subunits in Methanococcus thermoautotrophicum / Plasmodium vivax: dimer [Meza-Avina 2008]
Names used in Methanococcus thermoautotrophicum / Plasmodium vivax: ODCase [Meza-Avina 2008]; Orotidine 5'-monophosphate decarboxylase [Meza-Avina 2008]

Protein in Saccharomyces cerevisiae ATCC 204508 / S288c: URA3 (P03962) [Richard 2018, Goryanova 2015, Goldman 2014, Reyes 2017]
Natural substrates and products in Saccharomyces cerevisiae ATCC 204508 / S288c: Orotidine 5'-phosphate -> UMP + CO2 [Richard 2018, Goryanova 2015, Goldman 2014, Reyes 2017]
Substrates and products in Saccharomyces cerevisiae ATCC 204508 / S288c: 1-(beta-D-erythrofuranosyl)-5-fluoroorotate -> 1-(beta-D-erythrofuranosyl)-5-fluorouracil + CO2 [Richard 2018, Goldman 2014, Reyes 2017]; 1-(beta-D-erythrofuranosyl)-orotate -> 1-(beta-D-erythrofuranosyl)uracil + CO2 [Richard 2018, Goryanova 2015, Goldman 2014, Reyes 2017]; 5-fluoroorotate -> 5-fluorouracil + CO2 [Richard 2018]; ScOMPDC also catalyzes decarboxylation of 1-(beta-D-erythrofuranosyl)-5-fluoroorotate (FEO), of 5-fluoroorotate (FO), and of 1-(beta-D-erythrofuranosyl)-orotic acid (EO). Open and the closed forms of enzyme ScOMPDC: phosphodianion gripper loop (with structural heterogeneity between organisms) and pyrimidine umbrella, structure, overview. Reaction mechanism and kinetics with different substrates, transition state analysis [Richard 2018]; 5-fluoroorotidine 5'-phosphate -> 5-fluoro-UMP + CO2 [Goryanova 2015]; two flexible loops close to form the active site cage: Pro202-Val220, on the left-hand side of each structure, interact with the substrate dianion, and Glu152-Thr165, on the right-hand side, interact with the pyrimidine ring. The tyrosyl phenol group stabilizes the closed form of ScOMPDC by hydrogen bonding to the substrate phosphodianion, and that the phenyl group of Y217 and F217 facilitates formation of the transition state for the rate-limiting conformational change [Goryanova 2015]; extraordinary specificity of OMPDC in binding the decarboxylation transition state with a higher affinity compared with the substrate orotidine 5'-phosphate. Substrate specificity and kinetic analysis, structure-function analysis, detailed overview [Reyes 2017]; Orotidine 5'-phosphate -> UMP + CO2 (stepwise mechanism via a UMP carbanion intermediate, modeling of the transition state stabilization) [Reyes 2017]

Protein in Myrothecium gramineum: pyrG (Q2HZ31) (gene pyrG; gene pyrG) [De Maeseneire 2006]
Natural substrates and products in Myrothecium gramineum: Orotidine 5'-phosphate -> UMP + CO2 [De Maeseneire 2006]
Substrates and products in Myrothecium gramineum: the enzyme is required for 5-fluoroorotic acid toxicity [De Maeseneire 2006]
Subunits in Myrothecium gramineum: x * 30000, about, sequence calculation [De Maeseneire 2006]
Molecular weight in Myrothecium gramineum: 30000 Da (x * 30000, about, sequence calculation) [De Maeseneire 2006]
Cloning in Myrothecium gramineum: gene pyrG, DNA and amino acid sequence determination, analysis of 30 untranslated region, promoter region, and coding sequence, genetic organization, a unique OMPD gene of a Sordariomycete that has an intron, sequence comparison, complementation of the uracil auxotrophy of an enzyme-deficient Aspergillus nidulans strain FGSC A722 [De Maeseneire 2006]
Application in Myrothecium gramineum: molecular biology (usage of the gene as a selection marker) [De Maeseneire 2006]
Names used in Myrothecium gramineum: OMPD [De Maeseneire 2006]; orotidine-5-monophosphate decarboxylase [De Maeseneire 2006]

Protein in Treponema denticola: strain ATCC 35405, single copy gene pyrF or TDE2110 [Capone 2007]
Natural substrates and products in Treponema denticola: the enzyme is required for 5-fluoroorotic acid toxicity [Capone 2007]; Orotidine 5'-phosphate -> UMP + CO2 (the enzyme is required for de novo pyrimidine synthesis catalyzing the key final step in de novo synthesis of UMP) [Capone 2007]
Substrates and products in Treponema denticola: Orotidine 5'-phosphate -> UMP + CO2 [Capone 2007]
Inhibitors (-) in Treponema denticola: Uracil (strong feedback inhibition) [Capone 2007]
Variants in Treponema denticola: construction of a null mutant, allelic replacement mutagenesis of pyrF, phenotype, overview, unlike the wild-type strain, an isogenic pyrF mutant is resistant to 5-fluoroorotic acid [Capone 2007]
Cloning in Treponema denticola: gene pyrF, organization in the pyr operon, DNA and amino acid sequence determination and analysis, expression analysis, expression in Escherichia coli [Capone 2007]
Names used in Treponema denticola: OMP decarboxylase [Capone 2007]; orotidine-5-monophosphate decarboxylase [Capone 2007]

Protein in Pseudomonas aeruginosa: PAO1 [Strych 1994]
Natural substrates and products in Pseudomonas aeruginosa: Orotidine 5'-phosphate -> ? (final step in pyrimidine biosynthesis) [Strych 1994]
Substrates and products in Pseudomonas aeruginosa: Orotidine 5'-phosphate -> UMP + CO2 [Strych 1994]
KM in Pseudomonas aeruginosa: 0.00991 mM for orotidine 5'-phosphate [Strych 1994]
Molecular weight in Pseudomonas aeruginosa: 46000 Da (non-denaturing PAGE) [Strych 1994]
Storage in Pseudomonas aeruginosa: 4°C, stable for 1 week [Strych 1994]
Cloning in Pseudomonas aeruginosa: expression in Escherichia coli and Pseudomonas aeruginosa pyrF mutant [Strych 1994]

Protein in Saccharomyces cerevisiae BJ5424: studied in [Smiley 1999, Miller 1999]
Natural substrates and products in Saccharomyces cerevisiae BJ5424: Orotidine 5'-phosphate -> UMP + CO2 [Smiley 1999]; Orotidine 5'-phosphate -> UMP + CO2 (production of UMP, the biosynthetic precursor of pyrimidine nucleotides) [Miller 1999]
Substrates and products in Saccharomyces cerevisiae BJ5424: 4-Thioorotidine 5'-phosphate -> 4-Thiouridine 5'-phosphate + CO2 (nearly equally effective as orotidine 5'-phosphate) [Smiley 1999]; not: 2-thioorotidine 5-phosphate, undetectable activity with CMP-6-carboxylate and weak binding to ODCase [Smiley 1999]; Orotidine 5'-phosphate -> UMP + CO2 (catalytic mechanism involving protonation at O2 and a proposed Zn2+ interaction at O4, role of Lys-93 in catalysis) [Smiley 1999]; Orotidine 5'-phosphate -> UMP + CO2 [Miller 1999]

Protein in Paracoccidioides brasiliensis: URA3 (Q9C131) [Reinoso 2005]
Subunits in Paracoccidioides brasiliensis: x * 31100, calculation from amino acid sequence [Reinoso 2005]
Molecular weight in Paracoccidioides brasiliensis: 31100 Da (x * 31100, calculation from amino acid sequence) [Reinoso 2005]
pI in Paracoccidioides brasiliensis: 6.5 (calculation from amino acid sequence) [Reinoso 2005]
Cloning in Paracoccidioides brasiliensis: expression in Saccharomyces cerevisiae [Reinoso 2005]
Names used in Paracoccidioides brasiliensis: orotidine-5'-phosphate decarboxylase [Reinoso 2005]; PbrURA3 [Reinoso 2005]

Protein in Pestalotiopsis microspora: A0A0A0WDU2 [Chen 2015]
Natural substrates and products in Pestalotiopsis microspora: Orotidine 5'-phosphate -> UMP + CO2 [Chen 2015]
Variants in Pestalotiopsis microspora: the orotidine 5'-phosphate decarboxylase encoding gene, pm-ura3, from Pestalotiopsis microspora strain NK17 is utilized as a marker in the construction of a reusable system for gene scarless deletion, restoration, and tagging. As a positive marker, gene pm-ura3 can be used to targeted locus of interest in a start uracil auxotrophic host. It then can be replaced by any artificial DNA sequence, e.g. a mutated ORF, under the negative selection of 5-fluoroorotic acid. By this method, genes of interest can be edited in situ and the marker can be recycled. The system is applied to study the function of pm-mus53, it is observed that the gene has little effect on the nonhomologous end-joining process mediated by Agrobacterium tumefaciens-mediated transformation. The expression of a putative taxadiene synthase in taxol biosynthetic pathways of Pestalotiopsis microspora is investigated revealing that it is differentially expressed in solid and liquid medium. Method overview [Chen 2015]
Cloning in Pestalotiopsis microspora: gene pm-ura3, DNA and amino acid sequence determination and analysis, subcloning in Escherichia coli strain DB3.1, recombinant expression as genetic marker in Pestalotiopsis microspora strain NK17 via transformation using the Agrobacterium tumefaciens strain LBA4404 system [Chen 2015]
Application in Pestalotiopsis microspora: molecular biology (the orotidine 5'-phosphate decarboxylase encoding gene, pm-ura3, from Pestalotiopsis microspora strain NK17 is utilized as a marker in the construction of a reusable system for gene scarless deletion, restoration, and tagging. No heterogeneous markers are needed, and the accumulation of foreign DNA sequences such as HisG, FRP, and LoxP is avoided) [Chen 2015]
Names used in Pestalotiopsis microspora: Orotidine 5'-phosphate decarboxylase [Chen 2015]; pm-ura3 [Chen 2015]

Protein in Crithidia luciliae: studied in [Pragobpol 1984]
Substrates and products in Crithidia luciliae: Orotidine 5'-phosphate -> UMP + CO2 [Pragobpol 1984]
Inhibitors (-) in Crithidia luciliae: 6-azauridine 5'-phosphate [Pragobpol 1984]
KM in Crithidia luciliae: 0.0016 mM for orotidine 5'-phosphate (solubilized enzyme) [Pragobpol 1984]; 0.0075 mM for orotidine 5'-phosphate (membrane-bound enzyme) [Pragobpol 1984]
Localisation in Crithidia luciliae: glycosome (associated with) [Pragobpol 1984]

References:
[Shoaf 1973] Shoaf, W.T.; Jones, M.E. Uridylic acid synthesis in Ehrlich ascites carcinoma. Properties, subcellular distribution, and nature of enzyme complexes of six biosynthetic enzymes (1973), Biochemistry, 12, 4039-4051.
[Langdon 1987] Langdon, S.D.; Jones, M.E. Study of the kinetic and physical properties of the orotidine-5'-monophosphate decarboxylase domain from mouse UMP synthase produced in Saccharomyces cerevisiae (1987), J. Biol. Chem., 262, 13359-13365.
[Reiter 1984] Reiter, S.; Gröbner, W. Orotidine-5'-phosphate decarboxylase (1984), Methods Enzym. Anal. , 3rd Ed. (Bergmeyer, H. U. , ed. ), 4, 338-346.
[Pragobpol 1984] Pragobpol, S.; Gero, A.M.; Lee, C.S.; O'Sullivan, W.J. Orotate phosphoribosyltransferase and orotidylate decarboxylase from Crithidia luciliae: subcellular location of the enzymes and a study of substrate chanelling (1984), Arch. Biochem. Biophys., 230, 285-293.
[Floyd 1985] Floyd, E.E.; Jones, M.E. Isolation and characterization of the orotidine 5'-monophosphate decarboxylase domain of the multifunctional protein uridine 5'-monophosphate synthase (1985), J. Biol. Chem., 260, 9443-9451.
[Smiley 1992] Smiley, J.A.; Jones, M.E. A unique catalytic and inhibitor-binding role of Lys93 of yeast orotidylate decarboxylase (1992), Biochemistry, 31, 12162-12168.
[Jones 1992] Jones, M.E. Orotidylate decarboxylase of yeast and man (1992), Curr. Top. Cell. Regul., 33, 331-342.
[Strych 1994] Strych, U.; Wohlfarth, S.; Winkler, U.K. Orotidine-5'-monophate decarboxylase from Pseudomonas aeruginosa PAO1: cloning, overexpression, and enzyme characterization (1994), Curr. Microbiol., 29, 353-359.
[Miller 2002] Miller, B.G.; Wolfenden, R. Catalytic proficiency: the unusual case of OMP decarboxylase (2002), Annu. Rev. Biochem., 71, 847-885.
[Wise 2002] Wise, E.; Yew, W.S.; Babbitt, P.C.; Gerlt, J.A.; Rayment, I. Homologous (beta/alpha)8-barrel enzymes that catalyze unrelated reactions: orotidine 5'-monophosphate decarboxylase and 3-keto-L-gulonate 6-phosphate decarboxylase (2002), Biochemistry, 41, 3861-3869.
[Smiley 1999] Smiley, J.A.; Saleh, L. Active site probes for yeast OMP decarboxylase: inhibition constants of UMP and thio-substituted UMP analogues and greatly reduced activity toward CMP-6-carboxylate (1999), Bioorg. Chem., 27, 297-306.
[Maiorano 1999] Maiorano, J.N.; Grogan, D.W. Extremely thermostable orotidine-5'-monophosphate decarboxylase from the archaeon Sulfolobus acidocaldarius (1999), FEMS Microbiol. Lett., 174, 81-87.
[Miller 1999] Miller, B.G.; Smiley, J.A.; Short, S.A.; Wolfenden, R. Activity of yeast orotidine-5'-phosphate decarboxylase in the absence of metals (1999), J. Biol. Chem., 274, 23841-23843.
[Appleby 2000] Appleby, T.C.; Kinsland, C.; Begley, T.P.; Ealick, S.E. The crystal structure and mechanism of orotidine 5'-monophosphate decarboxylase (2000), Proc. Natl. Acad. Sci. USA, 97, 2005-2010.
[Phillips 2005] Phillips, L.M.; Lee, J.K. Theoretical studies of the effect of thio substitution on orotidine monophosphate decarboxylase substrates (2005), J. Org. Chem., 70, 1211-1221.
[Reinoso 2005] Reinoso, C.; Sorais, F.; Nino-Vega, G.A.; Ferminan, E.; San-Blas, G.; Dominguez, A. Cloning and functional analysis of the orotidine-5'-phosphate decarboxylase gene (PbrURA3) of the pathogenic fungus Paracoccidioides brasiliensis (2005), Yeast, 22, 739-743.
[De Maeseneire 2006] De Maeseneire, S.L.; De Groeve, M.R.; Dauvrin, T.; De Mey, M.; Soetaert, W.; Vandamme, E.J. Cloning, sequence analysis and heterologous expression of the Myrothecium gramineum orotidine-5-monophosphate decarboxylase gene (2006), FEMS Microbiol. Lett., 261, 262-271.
[Capone 2007] Capone, R.F.; Ning, Y.; Pakulis, N.; Alhazzazi, T.; Fenno, J.C. Characterization of Treponema denticola pyrF encoding orotidine-5-monophosphate decarboxylase (2007), FEMS Microbiol. Lett., 268, 261-267.
[Meza-Avina 2008] Meza-Avina, M.E.; Wei, L.; Buhendwa, M.G.; Poduch, E.; Bello, A.M.; Pai, E.F.; Kotra, L.P. Inhibition of orotidine 5-monophosphate decarboxylase and its therapeutic potential (2008), Mini Rev. Med. Chem., 8, 239-247.
[Kotra 2008] Kotra, L.P.; Pai, E.F. Inhibition of orotidine-5-monophosphate decarboxylase--discoveries and lessons (2008), Nucleic Acids Symp. Ser., 52, 85-86.
[Meza-Avina 2010] Meza-Avina, M.E.; Wei, L.; Liu, Y.; Poduch, E.; Bello, A.M.; Mishra, R.K.; Pai, E.F.; Kotra, L.P. Structural determinants for the inhibitory ligands of orotidine-5'-monophosphate decarboxylase (2010), Bioorg. Med. Chem., 18, 4032-4041.
[Iiams 2011] Iiams, V.; Desai, B.J.; Fedorov, A.A.; Fedorov, E.V.; Almo, S.C.; Gerlt, J.A. Mechanism of the orotidine 5-monophosphate decarboxylase-catalyzed reaction: importance of residues in the orotate binding site (2011), Biochemistry, 50, 8497-8507.
[Vardi-Kilshtain 2013] Vardi-Kilshtain, A.; Doron, D.; Major, D.T. Quantum and classical simulations of orotidine monophosphate decarboxylase: support for a direct decarboxylation mechanism (2013), Biochemistry, 52, 4382-4390.
[Richard 2018] Richard, J.P.; Amyes, T.L.; Reyes, A.C. Orotidine 5'-monophosphate decarboxylase probing the limits of the possible for enzyme catalysis (2018), Acc. Chem. Res., 51, 960-969 .
[Goryanova 2015] Goryanova, B.; Goldman, L.M.; Ming, S.; Amyes, T.L.; Gerlt, J.A.; Richard, J.P. Rate and equilibrium constants for an enzyme conformational change during catalysis by orotidine 5'-monophosphate decarboxylase (2015), Biochemistry, 54, 4555-4564 .
[Chen 2015] Chen, L.; Wei, D.; Zhang, Q.; Yu, X.; Wang, Y.; Zhu, X. Orotidine 5'-phosphate decarboxylase-based reusable in situ genetic editing system Development and application in taxol-producing Pestalotiopsis microspora (2015), Eng. Life Sci., 15, 542-549 .
[Goldman 2014] Goldman, L.M.; Amyes, T.L.; Goryanova, B.; Gerlt, J.A.; Richard, J.P. Enzyme architecture deconstruction of the enzyme-activating phosphodianion interactions of orotidine 5'-monophosphate decarboxylase (2014), J. Am. Chem. Soc., 136, 10156-10165 .
[Reyes 2017] Reyes, A.C.; Amyes, T.L.; Richard, J.P. Enzyme architecture Erection of active orotidine 5'-monophosphate decarboxylase by substrate-induced conformational changes (2017), J. Am. Chem. Soc., 139, 16048-16051 .